Pathway figure: Candidate master switch molecules and signaling pathways involved in LPS-induced inflammatory response of monocyte THP-1 cells
Paper: Differential functional genomic effects of anti-inflammatory phytocompounds on immune signaling. Shao-Chih Chiu, et al. BMC Genomics. 2010;11:513-513. PMC2997007, Figure 5
Text mining of the figure suggests these Homo sapiens genes: RELA, SP1, ATF2, MITF, IL1B, ITGA4, STAT1, ICAM1, ITGB3, CD14, CDH5, VCAM1, KITLG, NOS1, IL10, IL12RB2, CDH1, SELP, ETS1, ITGA2, CTNNB1, SYK, TNFRSF11B, EGR1, OSM, TNFRSF10C, CCR5, BCL2, SELE, TNFRSF10B

Caption: Candidate master switch molecules and signaling pathways involved in LPS-induced inflammatory response of monocyte THP-1 cells. (A) Key node analysis was used to assess the possible signaling pathways or potential interactions in response to LPS stimulation only, at different time points. Pink circle: the putative master regulator/molecule; red box: the up-regulation (≥ 3-fold) of gene expression induced by LPS compared to vehicle treatment; green box: the down-regulation (≥ 3-fold) of gene expression induced by LPS compared to the vehicle treatment; gray circle: assigned molecule in the putative pathway; ↑: activation; ⊥: inhibition. (B) TRANSPATH analysis of common signaling denominators. Genes with the same expression mode in the "early non-response" and "early down-regulation" groups in both BF/S+L/Ep and cytopiloyne treatments were analyzed. Only 4 hierarchical levels of regulation were accepted.
